EN2: pathway-derived functional interactions
Reactome functional interaction network. Organism: Homo sapiens.

- EN2 is acted on by [catalysis, shared input] TCF7L1, TCF7L2.
- EN2 is acted on by [catalysis] ARID1A, BCL9, CREBBP, CTNNB1, EP300, EP400, HELLS, HLTF, LEF1, PYGO1, PYGO2, SMAD1, SMAD4, SMARCA1, SMARCA2, SMARCA4, SMARCA5, SMARCAL1, SMARCB1, SMARCC1, SMARCC2, SMARCD1, SMARCD2, SMARCD3, SMARCE1, SRCAP.
- EN2 is acted on by [expression control] CTBP2, SUZ12, TCF12.